IBTK (inhibitor of Bruton tyrosine kinase)
Homo sapiens, PhosphoSitePlus regulatory sites

Protein type: Protein kinase, regulatory subunit
UniProt: Q9P2D0

Modified sites with a known effect (2):
- S1200 phosphorylation: ASSLHSVsSKSFRDF | function: activity, induced; molecular association, regulation; intracellular localization; enzymatic activity, induced | protein binding: Btk (disrupted) | note: regulation of the Btk:IBTK complex, induce calcium mobilization and NFkB activation | PMID 21482705
- S1203 phosphorylation: LHSVSSKsFRDFLLE | function: activity, induced; molecular association, regulation; intracellular localization; enzymatic activity, induced | protein binding: Btk (disrupted) | note: regulation of the Btk:IBTK complex, induce calcium mobilization and NFkB activation | PMID 21482705
